MNXR147997: isonocardicin synthase

Reaction: S-methyl-5'-thioadenosine + 2 H(+) + isonocardicin A = S-adenosyl-L-methionine + nocardicin F
Mass and charge balanced.
Compounds:
- S-methyl-5'-thioadenosine (MNXM1101977; chebi:17509), C11H15N5O3S, charge 0, SMILES CSC[C@H]1O[C@@H](N2C=NC3=C2N=CN=C3N)[C@H](O)[C@@H]1O
- H(+) (MNXM1; mnx:PROTON), H, charge 1, SMILES [H+]
- isonocardicin A (MNXM732873; metacycM:ISONOCARDICIN-A), C23H23N4O9, charge -1, SMILES [NH3+][C@@H](CCOC1=CC=C(/C(=N\O)C(=O)N[C@H]2CN([C@@H](C(=O)[O-])C3=CC=C(O)C=C3)C2=O)C=C1)C(=O)[O-]
- S-adenosyl-L-methionine (MNXM1363767; chebi:59789), C15H23N6O5S, charge 1, SMILES C[S+](CC[C@H]([NH3+])C(=O)[O-])C[C@H]1O[C@@H](N2C=NC3=C2N=CN=C3N)[C@H](O)[C@@H]1O
- nocardicin F (MNXM736793; chebi:33012), C19H17N3O7, charge 0, SMILES O=C(N[C@H]1CN([C@@H](C(=O)O)C2=CC=C(O)C=C2)C1=O)/C(=N/O)C1=CC=C(O)C=C1
EC numbers: 2.5.1.38 (isonocardicin synthase)

The same reaction in each source database:
- MetaCyc ISONOCARDICIN-SYNTHASE-RXN: S-adenosyl-L-methionine + nocardicin E => H+ + isonocardicin A + S-methyl-5'-thioadenosine
